HES5: pathway-derived functional interactions
Reactome functional interaction network. Organism: Homo sapiens.

HES5 is acted on by [catalysis] MAML1, NOTCH1, NOTCH3.
HES5 is inhibited by (-) [inhibition] CIR1, NCOR2.